Pathway: isopentenyl diphosphate biosynthesis via DXP pathway
Organism: Nitrobacter winogradskyi (strain ATCC 25391 / DSM 10237 / CIP 104748 / NCIMB 11846 / Nb-255)

Class: Isoprenoid biosynthesis

Sub-pathway: isopentenyl diphosphate from 1-deoxy-D-xylulose 5-phosphate
Step 1 of 6: 1-deoxy-D-xylulose 5-phosphate reductoisomerase, gene dxr (Nwi_1853), UniProt Q3SRH8, EC 1.1.1.267
  1-deoxy-D-xylulose 5-phosphate + NADPH + H(+) => 2-C-methyl-D-erythritol 4-phosphate + NADP(+) [RHEA:13717]
  Cofactors: Mg(2+), Mn(2+)
  Evidence for the pathway: by sequence model
Step 2 of 6: Bifunctional enzyme IspD/IspF, gene ispDF (Nwi_1442), UniProt Q3SSN8, EC 2.7.7.60, 4.6.1.12
  2-C-methyl-D-erythritol 4-phosphate + CTP + H(+) = 4-CDP-2-C-methyl-D-erythritol + diphosphate [RHEA:13429]
  4-CDP-2-C-methyl-D-erythritol 2-phosphate = 2-C-methyl-D-erythritol 2,4-cyclic diphosphate + CMP [RHEA:23864]
  Cofactors: a divalent metal cation
  Evidence for the pathway: by sequence model
Step 3 of 6: 4-diphosphocytidyl-2-C-methyl-D-erythritol kinase, gene ispE (Nwi_2593), UniProt Q3SPE5, EC 2.7.1.148
  4-CDP-2-C-methyl-D-erythritol + ATP = 4-CDP-2-C-methyl-D-erythritol 2-phosphate + ADP + H(+) [RHEA:18437]
  Function: Catalyzes the phosphorylation of the position 2 hydroxy group of 4-diphosphocytidyl-2C-methyl-D-erythritol.
  Evidence for the pathway: by sequence model
Step 4 of 6: Bifunctional enzyme IspD/IspF, gene ispDF (Nwi_1442), UniProt Q3SSN8, EC 2.7.7.60, 4.6.1.12
  2-C-methyl-D-erythritol 4-phosphate + CTP + H(+) = 4-CDP-2-C-methyl-D-erythritol + diphosphate [RHEA:13429]
  4-CDP-2-C-methyl-D-erythritol 2-phosphate = 2-C-methyl-D-erythritol 2,4-cyclic diphosphate + CMP [RHEA:23864]
  Cofactors: a divalent metal cation
  Function: Bifunctional enzyme that catalyzes the formation of 4-diphosphocytidyl-2-C-methyl-D-erythritol from CTP and 2-C-methyl-D-erythritol 4-phosphate (MEP) (IspD), and catalyzes the conversion of 4-diphosphocytidyl-2-C-methyl-D-erythritol 2-phosphate (CDP-ME2P) to 2-C-methyl-D-erythritol 2,4-cyclodiphosphate (ME-CPP) with a corresponding release of cytidine 5-monophosphate (CMP) (IspF).
  Evidence for the pathway: by sequence model
Step 5 of 6: 4-hydroxy-3-methylbut-2-en-1-yl diphosphate synthase (flavodoxin), gene ispG (Nwi_0494), UniProt Q3SVD0, EC 1.17.7.3
  (2E)-4-hydroxy-3-methylbut-2-enyl diphosphate + oxidized [flavodoxin] + H2O + 2 H(+) = 2-C-methyl-D-erythritol 2,4-cyclic diphosphate + reduced [flavodoxin] [RHEA:43604]
  Cofactors: [4Fe-4S] cluster
  Function: Converts 2C-methyl-D-erythritol 2,4-cyclodiphosphate (ME-2,4cPP) into 1-hydroxy-2-methyl-2-(E)-butenyl 4-diphosphate.
  Evidence for the pathway: by sequence model
